Vacuolar-ATPase

Organism: Theileria parva Muguga
Source: Library of Apicomplexan Metabolic Pathways (LAMP)

Enzymes:
- Vacuolar ATP synthase subunit C; EC Number: 3.6.3.14; Gene id: TP02_0034
- Vacuolar ATP synthase subunit F; EC Number: 3.6.3.14; Gene id: TP02_0445
- Vacuolar ATP synthase subunit D; EC Number: 3.6.3.14; Gene id: TP02_0488
- Vacuolar ATP synthase 54 kDa proteolipid subunit; EC Number: 3.6.3.14; Gene id: TP03_0033
- Vacuolar ATP synthase subunit G1; EC Number: 3.6.3.14; Gene id: TP03_0686
- Vacuolar ATP synthase subunit E; EC Number: 3.6.3.14; Gene id: TP03_0853
- Vacuolar ATP synthase 16 kDa proteolipid subunit; EC Number: 3.6.3.14; Gene id: TP04_0317
- Vacuoloar ATP synthase AC39 subunit; EC Number: 3.6.3.14; Gene id: TP04_0436
- Vacuolar ATP synthase subunit B; EC Number: 3.6.3.14; Gene id: TP04_0441
- Vacuolar ATP synthase catalytic subunit A; EC Number: 3.6.3.14; Gene id: TP04_0714
- Vacuolar ATP synthase subunit I; EC Number: 3.6.3.14; Gene id: TP04_0731
- Vacuolar ATP synthase 22 kDa proteolipid subunit; EC Number: 3.6.3.14; Gene id: TP04_0832

Vacuolar-H+-ATPase is an enzyme complex found in organelles such as lysosomes and endosomes and in plasma membranes of eukaryotes. These V-ATPases couple the energy generated from ATP hydrolysis to pump protons across the membranes. They can serve many functions such as Ca2+ uptake, pH homeostasis and coupled transport. They have two domains V0 and V1 like the mitochondrial ATP synthase complexes (F0 and F1 domains). The V0 domain has five subunits and V1 has eight subunits. Of these, the S1 subunit of V0 domain is missing in all apicomplexans. The subunit H of V1 domain present in Toxoplasma gondii is missing in Piroplasma genomes.
